# azetukalner
Type: synthetic organic

Targets:
Kv7.2 [KCNQ2] (activator, activation; human)
Kv7.3 [KCNQ3] (activator, activation; human)